Ngb (MGI:MGI:2151886)
Organism: Mus musculus
Type: Gene Ontology causal activity model

Annotated activities:
- Ngb acts causally upstream of or within oxygen transport [direct assay: PMID 11029004]
- Ngb has oxygen carrier activity [direct assay: PMID 11029004]
- Ngb has protein binding; input Cyc1 [physical interaction: PMID 22079573]
- Ngb has protein binding; input Dvl1 [physical interaction: PMID 22079573]
- Ngb has protein binding; input Atp1b3 [physical interaction: PMID 22079573]
- Ngb has protein binding; input Vdac1 [physical interaction: PMID 22079573]
- Ngb has protein binding; input Ubc [physical interaction: PMID 22079573]
- Ngb has protein binding; input Gabarapl1 [physical interaction: PMID 22079573]
- Ngb has protein binding; input Etfa [physical interaction: PMID 22079573]
- Ngb has protein binding; input Map1a [physical interaction: PMID 22079573]
- Ngb has protein binding; input Atp1b1 [physical interaction: PMID 22079573]
- Ngb has protein binding; input Syt1 [physical interaction: PMID 22079573]